Glycerol degradation via glycerol kinase pathway in Xanthomonas campestris pv. campestris (strain ATCC 33913 / DSM 3586 / NCPPB 528 / LMG 568 / P 25)

Class: Polyol metabolism

Sub-pathway: sn-glycerol 3-phosphate from glycerol
Step 1 of 1: Glycerol kinase, gene glpK (XCC0358), UniProt Q8PDI0, EC 2.7.1.30
  glycerol + ATP = sn-glycerol 3-phosphate + ADP + H(+) [RHEA:21644]
  Regulation: Inhibited by fructose 1,6-bisphosphate (FBP).
  Function: Key enzyme in the regulation of glycerol uptake and metabolism. Catalyzes the phosphorylation of glycerol to yield sn-glycerol 3-phosphate.
  Evidence for the pathway: by sequence model
